RARS2 (arginyl-tRNA synthetase 2, mitochondrial)
Signalling relations curated in SPIKE. Organism: Homo sapiens.

Interacts with: PHLDA3 (IP) [PMID 17353931]